Relations of Homo sapiens NALF2 in Comparative Toxicogenomics Database, through Pathway Commons
This database curates links between chemicals and genes. Its gene-to-gene pairs are inferred by rule, often only because both genes are linked to the same chemical, so the cited papers may not show a direct effect.

NALF2 has its expression controlled by NOG [PMID 27188386].
NALF2 is affected by 17beta-estradiol [PMID 31614463]; 2,2',4,4'-Tetrabromodiphenyl ether [PMID 23146750]; 2-palmitoylglycerol [PMID 37199045]; Aflatoxin B2 alpha [PMID 30157460]; CGP 52608 [PMID 28238834]; N(alpha)-methyl-L-tryptophan [PMID 31054353]; N-Nitrosopyrrolidine [PMID 32234424]; aflatoxin B1 [PMID 30157460]; arsenite(3-) [PMID 23974009]; benzo[a]pyrene [PMID 27901495]; benzo[e]pyrene [PMID 30157460]; bisphenol A [PMID 23146750, 30816183, 32528016]; cadmium atom [PMID 24376830]; cyclosporin A [PMID 20106945]; dicrotophos [PMID 28302478]; dorsomorphin [PMID 27188386]; doxorubicin [PMID 29803840]; ethylparaben [PMID 37690743]; hydralazine [PMID 17183730]; hydrogen peroxide [PMID 20044591]; methapyrilene [PMID 30157460]; phenylmercury acetate [PMID 26272509, 27188386]; sodium arsenite [PMID 29301061]; valproic acid [PMID 17183730, 23179753, 25979313, 28001369].
NALF2 is in a complex with RORA.